PKP3 (plakophilin 3)
Signalling relations curated in SPIKE. Organism: Homo sapiens.

Interacts with: SFN [PMID 15778465]